Reaction: PMF [side 1] + N-acetyl-2,7-anhydro-alpha-neuraminate [side 1] = PMF [side 2] + N-acetyl-2,7-anhydro-alpha-neuraminate [side 2]
Mass and charge balanced. Transport between compartments.
Compounds:
- PMF (MNXM01; mnx:PMF), H, charge 1, SMILES [H+]
- N-acetyl-2,7-anhydro-alpha-neuraminate (MNXM1104655; chebi:229228), C11H16NO8, charge -1, SMILES CC(=O)N[C@H]1[C@H]2O[C@@](C(=O)[O-])(C[C@@H]1O)O[C@@H]2[C@H](O)CO

The same reaction in each source database:
- MetaCyc: 2,7-anhydro-alpha-N-acetylneuraminate [outside] + H+ [outside] <=> 2,7-anhydro-alpha-N-acetylneuraminate [inside] + H+ [inside]

Names: 2,7-anhydro-N-acetylneuraminate:H+ symport

Source identifiers: MetaCyc TRANS-RXN-415
MetaNetX MNXR194003
